Regulon: T-box(Leu) regulon
Species: Leuconostoc mesenteroides subsp. mesenteroides ATCC 8293
Database: RegPrecise 3
Biological process: Amino acid metabolism
Effector: Leu-tRNA
Regulator family: RF00230
Regulog: T-box(Leu) - Lactobacillaceae
Regulator type: RNA regulatory element
Size: 1 genes in 1 operons
Method: comparative genomics reconstruction; positions are relative to the first gene's start codon

Regulated operons:
- leuS. Element: TAGCATTATTGTTCA... at -298 (score 87.6). Genes: leuS (LEUM_0635): Leucyl-tRNA synthetase (EC 6.1.1.4).
